(6Z,9Z,12Z,15Z,18Z)-3-Oxotetracosapenta-6,9,12,15,18-enoyl-CoA (cpd15095) in ModelSEED biochemistry

formula C45H66N7O18P3S, charge -4, mass 1118.0; SMILES CCCCC/C=C\C/C=C\C/C=C\C/C=C\C/C=C\CCC(=O)CC(=O)SCCNC(=O)CCNC(=O)[C@H](O)C(C)(C)COP(=O)([O-])OP(=O)([O-])OC[C@H]1O[C@@H](n2cnc3c(N)ncnc32)[C@H](O)[C@@H]1OP(=O)([O-])[O-]; InChIKey UIAGUJIMVQPSDP-QOJZHLSOSA-J

Synonyms: (6Z,9Z,12Z,15Z,18Z)-3-ketotetracosapentaenoyl-CoA(4-); (6Z,9Z,12Z,15Z,18Z)-3-ketotetracosapentaenoyl-coenzyme A(4-); (6Z,9Z,12Z,15Z,18Z)-3-oxotetracosa-6,9,12,15,18-pentaenoyl-CoA; (6Z,9Z,12Z,15Z,18Z)-3-oxotetracosapentaenoyl-CoA; (6Z,9Z,12Z,15Z,18Z)-3-oxotetracosapentaenoyl-coenzyme A(4-); 3-keto-(6Z,9Z,12Z,15Z,18Z)-tetracosapentaenoyl-CoA(4-); 3-oxo-(6Z,9Z,12Z,15Z,18Z)-tetracosapentaenoyl-CoA; 3-oxo-C24:5(omega-6)-CoA(4-)

KEGG C16389; MetaCyc CPD-18494; ChEBI 76367

Formed in:
- NAD + (6Z,9Z,12Z,15Z,18Z)-3-Hydroxytetracosapenta-6,9,12,15,18-enoyl-CoA <=> NADH + H+ + (6Z,9Z,12Z,15Z,18Z)-3-Oxotetracosapenta-6,9,12,15,18-enoyl-CoA (rxn07742, EC 1.1.1.211)
- Acetyl-CoA + (4Z,7Z,10Z,13Z,16Z)-Docosapentaenoyl-CoA <=> CoA + (6Z,9Z,12Z,15Z,18Z)-3-Oxotetracosapenta-6,9,12,15,18-enoyl-CoA (rxn07743, EC 2.3.1.16)
- NAD + (3S,6Z,9Z,12Z,15Z,18Z)-3-hydroxytetracosa-6,9,12,15,18-pentaenoyl-CoA <=> NADH + H+ + (6Z,9Z,12Z,15Z,18Z)-3-Oxotetracosapenta-6,9,12,15,18-enoyl-CoA (rxn43458)